Astringin
KEGG compound C10245

## Properties
* Formula: C20H22O9
* Exact mass: 406.1264
* Mol weight: 406.38

## Classification
* Lipids > PK  Polyketides > PK13 Aromatic polyketides > PK1309 Diphenyl ethers, biphenyls, dibenzyls and stilbenes
* Phytochemical compounds > Shikimate / acetate-malonate pathway derived compounds > Stilbenoids > Stilbenes

## Cross-references
* CAS: 29884-49-9
* PubChem: 12431
* LIPIDMAPS: LMPK13090007
* KNApSAcK: C00002870
* NIKKAJI: J412.313A
